An enzyme

[Reaction]
- D-xylono-1,4-lactone + H2O = D-xylonate

[Reactions in KEGG]
- D-Xylono-1,4-lactone + H2O <=> D-Xylonate (R02428)

[Substrates]
- D-xylono-1,4-lactone; H2O

[Products]
- D-xylonate

[Pathways]
- Pentose and glucuronate interconversions (map00040)
- Metabolic pathways (map01100)

Name of this enzyme: xylono-1,4-lactonase
EC 3.1.1.68
Class: Hydrolases > Acting on ester bonds > Carboxylic-ester hydrolases
Systematic name: D-xylono-1,4-lactone lactonohydrolase
Also called: xylono-gamma-lactonase; xylonolactonase

[Orthologs]
- D-xylono/L-arabinono-1,4-lactonase (xacC, K24443)

[History]
- EC 3.1.1.68 created 1990

[References]
- Buchert J and Viikari L. The role of xylonolactone in xylonic acid production by Pseudomonas fragi. Appl Microbiol Biotechnol 27:333-336 (1988)
